References for The Outer Membrane Porin (Opr) Family (TC 1.B.25)
============================================================

Benkerrou, D., and M. Ceccarelli,. (2018). Free energy calculations and molecular properties of substrate translocation through OccAB porins. Phys Chem Chem Phys 20: 8533-8546.
Biswas, S., M.M. Mohammad, L. Movileanu, and B. van den Berg. (2008). Crystal structure of the outer membrane protein OpdK from Pseudomonas aeruginosa. Structure 16: 1027-1035.
Cavalcanti, F.L., C.R. Mirones, E.R. Paucar, L.&.#.1.9.3.;. Montes, T.C. Leal-Balbino, M.M. Morais, L. Martínez-Martínez, and A.A. Ocampo-Sosa. (2015). Mutational and acquired carbapenem resistance mechanisms in multidrug resistant Pseudomonas aeruginosa clinical isolates from Recife, Brazil. Mem Inst Oswaldo Cruz 110: 1003-1009.
Choudhary, A., H. Purohit, and P.S. Phale. (2017). Benzoate transport in Pseudomonas putida CSV86. FEMS Microbiol. Lett. 364:.
Clark, T.J., C. Momany, and E.L. Neidle. (2002). The benPK operon, proposed to play a role in transport, is part of a regulon for benzoate catabolism in Acinetobacter sp. strain ADP1. Microbiology 148: 1213-1223.
Do Rego, H. and J.F. Timsit. (2023). Management strategies for severe Pseudomonas aeruginosa infections. Curr Opin Infect Dis. [Epub: Ahead of Print]
Eren, E., J. Vijayaraghavan, J. Liu, B.R. Cheneke, D.S. Touw, B.W. Lepore, M. Indic, L. Movileanu, and B. van den Berg. (2012). Substrate specificity within a family of outer membrane carboxylate channels. PLoS Biol 10: e1001242.
Fluit, A.C., R.J. Rentenaar, M.B. Ekkelenkamp, T.T. Severs, A.M.C. Mavinkurve-Groothuis, M.R.C. Rogers, M.C.A. Bruin, and T.F.W. Wolfs. (2019). Fatal Carbapenem Resistance Development in Pseudomonas Aeruginosa Under Meropenem Monotherapy, Caused by Mutations in the OprD Outer Membrane Porin. Pediatr Infect Dis J 38: 398-399.
Fowler, R.C. and N.D. Hanson. (2015). The OpdQ porin of Pseudomonas aeruginosa is regulated by environmental signals associated with cystic fibrosis including nitrate-induced regulation involving the NarXL two-component system. Microbiologyopen. [Epub: Ahead of Print]
Knopp, M. and D.I. Andersson. (2015). Amelioration of the Fitness Costs of Antibiotic Resistance Due To Reduced Outer Membrane Permeability by Upregulation of Alternative Porins. Mol Biol Evol 32: 3252-3263.
Lee, J., K.R. Pothula, U. Kleinekathöfer, and W. Im. (2018). Simulation Study of Occk5 Functional Properties in Pseudomonas aeruginosa Outer Membranes. J Phys Chem B 122: 8185-8192.
Liang, W.-J., K.J. Wilson, H. Xie, J. Knol, S. Suzuki, N.G. Rutherford, P.J.F. Henderson, and R.A. Jefferson. (2005). The gusBC genes of Escherichia coli encode a glucuronide transport system. J. Bacteriol. 187: 2377-2385.
Liu, J., E. Eren, J. Vijayaraghavan, B.R. Cheneke, M. Indic, B. van den Berg, and L. Movileanu. (2012). OccK channels from Pseudomonas aeruginosa exhibit diverse single-channel electrical signatures but conserved anion selectivity. Biochemistry 51: 2319-2330.
Ochs, M.M., C.-D. Lu, R.E.W. Hancock, and A.T. Abdelal. (1999). Amino acid-mediated induction of the basic amino acid-specific outer membrane porin OprD from Pseudomonas aeruginosa. J. Bacteriol. 181:5426-5432.
Okamoto, K., N. Gotoh, H. Tsujimoto, H. Yamada, E. Yoshihara, T. Nakae, and T. Nishino. (1999). Molecular cloning and characterization of the oprQ gene coding for outer membrane protein OprE3 of Pseudomonas aeruginosa. Microbiol Immunol 43: 297-301.
Olivera, E.R., B. Miñambres, B. Garcìa, M.A. Moreno, A, Ferràndez, E. Dìaz, J.L. Garcìa, and J.M. Luengo. (1998). Molecular characterization of the phenylacetic acid catabolic pathway in Pseudomonas putida U: the phenylacetyl-CoA catabolon. Proc. Natl. Acad. Sci. USA 95: 6419-6424.
Palmer, T., A.J. Finney, C.K. Saha, G.C. Atkinson, and F. Sargent. (2021). A holin/peptidoglycan hydrolase-dependent protein secretion system. Mol. Microbiol. 115: 345-355.
Paulsson M., Singh B., Al-Jubair T., Su YC., Hoiby N. and Riesbeck K. (2015). Identification of outer membrane Porin D as a vitronectin-binding factor in cystic fibrosis clinical isolates of Pseudomonas aeruginosa. J Cyst Fibros. 14(5):600-7.
Rivera, S.L., E. Vargas, M.I. Ramírez-Díaz, J. Campos-García, and C. Cervantes. (2008). Genes related to chromate resistance by Pseudomonas aeruginosa PAO1. Antonie Van Leeuwenhoek 94: 299-305.
Samanta, S., I. Bodrenko, S. Acosta-Gutiérrez, T. D''Agostino, M. Pathania, I. Ghai, C. Schleberger, D. Bumann, R. Wagner, M. Winterhalter, B. van den Berg, and M. Ceccarelli. (2018). Getting Drugs through Small Pores: Exploiting the Porins Pathway in Pseudomonas aeruginosa. ACS Infect Dis. [Epub: Ahead of Print]
Shen, J.L. and Y.P. Fang. (2015). Detection of drug-resistance mechanism of Pseudomonas aeruginosa developing from a sensitive strain to a persister during carbapenem treatment. Genet Mol Res 14: 6723-6732.
Tamber, S., E. Maier, R. Benz, and R.E. Hancock. (2007). Characterization of OpdH, a Pseudomonas aeruginosa porin involved in the uptake of tricarboxylates. J. Bacteriol. 189: 929-939.
Tamber, S., M.M. Ochs, and R.E. Hancock. (2006). Role of the novel OprD family of porins in nutrient uptake in Pseudomonas aeruginosa. J. Bacteriol. 188: 45-54.
Trias J. and H. Nikaido. (1990). Protein D2 channel of the Pseudomonas aeruginosa outer membrane has a binding site for basic amino acids and peptides. J. Biol. Chem. 265: 15680-15684.
Tsai, Y.L., M.C. Wang, P.R. Hsueh, M.C. Liu, R.M. Hu, Y.J. Wu, and S.J. Liaw. (2015). Overexpression of an outer membrane protein associated with decreased susceptibility to carbapenems in Proteus mirabilis. PLoS One 10: e0120395.
Wang, Y., X. Zhao, B. Sun, H. Yu, and X. Huang. (2012). Molecular dynamics simulation study of the vanillate transport channel of Opdk. Arch Biochem Biophys 524: 132-139.
Yang, H., L. Huang, P.A. Barnie, Z. Su, Z. Mi, J. Chen, V. Aparna, D. Kumar, and H. Xu. (2015). Characterization and distribution of drug resistance associated β-lactamase, membrane porin and efflux pump genes in MDR A. baumannii isolated from Zhenjiang, China. Int J Clin Exp Med 8: 15393-15402.
Zahn, M., S.P. Bhamidimarri, A. Baslé, M. Winterhalter, and B. van den Berg. (2016). Structural Insights into Outer Membrane Permeability of Acinetobacter baumannii. Structure 24: 221-231.